Automatic matches of the figure's words to Homo sapiens gene names (unchecked): FOSL2, JUND, CASP2, CASP3, FOSB, JUNB, CASP9, FOSL1, CASP12, CASP14, FASLG, CASP6, FOS, CASP8, FAS, JUN, CASP7, CASP10, CASP1, CASP5, CASP4

Caption: In response to various stressors, c-Jun N-terminal kinase (JNK) is activated and phosphorylates c-Jun, which increases the activity of activating protein-1 (AP-1). AP-1 modulates the transcription genes such as Fas ligand (FasL) to induce apoptosis via an extrinsic pathway. JNK also appears to activate non-nuclear substrates (such as Bcl-2 family members) to promote cell death via an intrinsic pathway. 6-OHDA: 6-hydroxydopamine.
Paper: Protein Kinases and Parkinson’s Disease. Syed Jafar Mehdi, et al. Int J Mol Sci. 2016 Sep;17(9):1585. PMC5037850, Figure 1
Pathway figure: In response to various stressors, c-Jun N-terminal kinase (JNK) is activated and phosphorylates c-Jun, which increases the activity of activating protein-1 (AP-1)
